A compound

## Properties
- Formula: C20H39N5O10
- Exact mass: 509.2697
- Mol weight: 509.55

Name of this compound: N3'-Acetyltobramycin
KEGG compound C03010

## Cross-references
- PubChem: 5917
- NIKKAJI: J2.740.342E
